Pathway figure: A Ham1p-Dependent Mechanism and Modulation of the Pyrimidine Biosynthetic Pathway Can Both Confer Resistance to 5-Fluorouracil in Yeast
Paper: A Ham1p-Dependent Mechanism and Modulation of the Pyrimidine Biosynthetic Pathway Can Both Confer Resistance to 5-Fluorouracil in Yeast. Mattias Carlsson, et al. PLoS One. 2013;8(10):e52094. PMC3792807, F6
Automatic matches of the figure's words to Homo sapiens gene names (unchecked): CPA2, CPA1

Caption: (A) Wild type cells. 5-FU is taken up and converted to 5-FUTP, which competes with freshly synthesized UTP for incorporation into RNA. (B) In an arginine biosynthesis mutant, more carbamoyl-P is shunted into the pyrimidine biosynthesis, and the resulting increased in UTP reduces the amount of 5-FUTP that is incorporated into RNA. (C) In cells overexpressing CPA1, CPA2 or URA2, more carbamoyl-P is made, which also results in an increase in UTP that reduces the incorporation of 5-FUTP into RNA. (D) In cells overexpressing HAM1, the amount of 5-FU that is incorporated into RNA is reduced by dephosphorylation of 5-FUMP back to 5-FUTP. Genetic interactions suggest that YJL055W also may affect this process.
